A KEGG ortholog group

[Functional classification]
  KEGG Orthology (KO) > Brite Hierarchies > Protein families: genetic information processing > Chromosome and associated proteins
  Chromosome and associated proteins > Eukaryotic type > Centrosome formation proteins > Spindle formation proteins

Name of this ortholog: MAP7 domain-containing protein 1
KEGG ortholog K16806
Symbol: MAP7D1

[Genes in model organisms]
  Homo sapiens (human): MAP7D1
  Mus musculus (house mouse): Map7d1
  Drosophila melanogaster (fruit fly): ens
  Rattus norvegicus (rat): Map7d1
  Danio rerio (zebrafish): map7d1a, map7d1b

[References]
  Metzger T et al. MAP and kinesin-dependent nuclear positioning is required for skeletal muscle function. Nature 484:120-4 (2012) doi:10.1038/nature10914
  Kikuchi K et al. Map7/7D1 and Dvl form a feedback loop that facilitates microtubule remodeling and Wnt5a signaling. EMBO Rep 19:e45471 (2018) doi:10.15252/embr.201745471
